Gpc5 (MGI:MGI:1194894)
GO-CAM causal activity model. Organism: Mus musculus.

Other statements:
- Gpc5 (located in plasma membrane) [sequence similarity: PMID 9331333]